Flupoxam
KEGG compound C18543

[Properties]
* Formula: C19H14ClF5N4O2
* Exact mass: 460.0725
* Mol weight: 460.78

[Classification]
* Pesticides > Pesticides > Herbicides > Others

[Cross-references]
* CAS: 119126-15-7
* PubChem: 124489217
